Impact of Cigarette Smoking on the Expression of Oxidative Stress-Related Genes in Cumulus Cells Retrieved from Healthy Women Undergoing IVF
Impact of Cigarette Smoking on the Expression of Oxidative Stress-Related Genes in Cumulus Cells Retrieved from Healthy Women Undergoing IVF. Fani Konstantinidou, et al. Int J Mol Sci. 2021 Dec;22(23):13147. PMC8658611, F5

NRF2 oxidative stress signalling pathway was identified as a top canonical pathway by IPA following the analysis of gene changes in CCs cells from the smokers group when compared with the non-smokers group. Down-expressed genes are depicted in green while genes in white are the ones inferred by IPA.

Automatic matches of the figure's words to Homo sapiens gene names (unchecked): USP14, UBB, CCT7, ERP29, GCLC, CBR1, KEAP1, GSK3B, PROX1, FTL, FTH1, CAT, GPX2, GSR
